MNXR199059: reaction in the MetaNetX namespace

Reaction: 5,8-Dihydroxypsoralen (MNXM1556136) = bergaptol (MNXM3925)
Not balanced or not checked.
Compounds:
- 5,8-Dihydroxypsoralen (MNXM1556136; keggC:C22444), C11H6O5, charge 0, SMILES O=C1C=CC2=C(O1)C(O)=C1OC=CC1=C2O
- bergaptol (MNXM3925; chebi:77728), C11H5O4, charge -1, SMILES O=C1C=CC2=C(C=C3OC=CC3=C2[O-])O1

The same reaction in each source database:
- KEGG R12888: Bergaptol <=> 5,8-Dihydroxypsoralen
